Compound: 2-O-(6-O-Acyl-alpha-D-mannosyl)-1-phosphatidyl-1D-myo-inositol
KEGG compound C21609

[Properties]
* Formula: C18H26O19PR3

[Reactions]
* GDP-mannose + 2-O-(6-O-Acyl-alpha-D-mannosyl)-1-phosphatidyl-1D-myo-inositol <=> GDP + 2-O-(6-O-Acyl-alpha-D-mannosyl)-6-O-alpha-D-mannosyl-1-phosphatidyl-1D-myo-inositol (R11704, EC 2.4.1.346)
* Acyl-CoA + 2-O-(alpha-D-Mannosyl)-1-phosphatidyl-1D-myo-inositol <=> CoA + 2-O-(6-O-Acyl-alpha-D-mannosyl)-1-phosphatidyl-1D-myo-inositol (R11782, EC 2.3.1.265)

[Pathways]
* Lipoarabinomannan (LAM) biosynthesis (map00571)
* Metabolic pathways (map01100)

[Classification]
* Lipids > GP  Glycerophospholipids > GP15 Glycerophosphoinositolglycans > GP1501 Diacylglycerophosphoinositolglycans

[Comment]
* Same as: G13107

[Cross-references]
* PubChem: 340125667
